# receptor
Organism: Homo sapiens
Source: scConnect, role

Members (2970):
AAK1, AATK, ABAT, ABCA1, ABCA10, ABCA12, ABCA13, ABCA2, ABCA3, ABCA4, ABCA5, ABCA6, ABCA7, ABCA8, ABCA9, ABCB1, ABCB10, ABCB11, ABCB4, ABCB5, ABCB6, ABCB7, ABCB8, ABCB9, ABCC1, ABCC10, ABCC11, ABCC12, ABCC2, ABCC3, ABCC4, ABCC5, ABCC6, ABCC8, ABCC9, ABCD1, ABCD2, ABCD3, ABCG1, ABCG2, ABCG4, ABCG5, ABCG8, ABHD12, ABHD2, ABHD6, ABL1, ABL2, ACACA, ACACB
ACAT1, ACAT2, ACE, ACE2, ACER1, ACER2, ACER3, ACHE, ACKR1, ACKR2, ACKR3, ACKR4, ACOD1, ACR, ACSS2, ACVR1, ACVR1B, ACVR1C, ACVR2A, ACVR2B, ACVRL1, ADA, ADAM10, ADAM11, ADAM12, ADAM15, ADAM17, ADAM18, ADAM19, ADAM2, ADAM20, ADAM21, ADAM22, ADAM23, ADAM28, ADAM29, ADAM30, ADAM32, ADAM33, ADAM7, ADAM8, ADAM9, ADAMTS1, ADAMTS10, ADAMTS12, ADAMTS13, ADAMTS14, ADAMTS15, ADAMTS16, ADAMTS17
ADAMTS18, ADAMTS19, ADAMTS2, ADAMTS20, ADAMTS3, ADAMTS4, ADAMTS5, ADAMTS6, ADAMTS7, ADAMTS8, ADAMTS9, ADCK1, ADCK2, ADCK5, ADCY1, ADCY10, ADCY2, ADCY3, ADCY4, ADCY5, ADCY6, ADCY7, ADCY8, ADCY9, ADCYAP1R1, ADGRA1, ADGRA2, ADGRA3, ADGRB1, ADGRB2, ADGRB3, ADGRD1, ADGRD2, ADGRE1, ADGRE2, ADGRE3, ADGRE4P, ADGRE5, ADGRF1, ADGRF2P, ADGRF3, ADGRF4, ADGRF5, ADGRG1, ADGRG2, ADGRG3, ADGRG4, ADGRG5, ADGRG6, ADGRG7
ADGRL1, ADGRL2, ADGRL3, ADGRL4, ADGRV1, ADIPOR1, ADIPOR2, ADK, ADORA1, ADORA2A, ADORA2B, ADORA3, ADRA1A, ADRA1B, ADRA1D, ADRA2A, ADRA2B, ADRA2C, ADRB1, ADRB2, ADRB3, AEBP1, AGER, AGTR1, AGTR2, AHCY, AHR, AIM2, AKR1B1, AKR1C3, AKT1, AKT2, AKT3, ALDH2, ALDH5A1, ALDH9A1, ALK, ALOX12, ALOX12B, ALOX15, ALOX15B, ALOX5, ALOXE3, ALPK1, ALPK3, AMD1, AMHR2, AMY2A, ANKH, ANKK1
ANO1, ANPEP, AOAH, AOC3, AOPEP, APCS, APEH, APLNR, AQP1, AQP10, AQP11, AQP2, AQP3, AQP4, AQP5, AQP6, AQP7, AQP8, AQP9, AR, ARAF, ARG1, ARG2, ASAH1, ASAH2, ASAH2B, ASH1L, ASIC1, ASIC2, ASIC3, ASPG, ATAD2, ATAD2B, ATG4B, ATM, ATP10A, ATP10B, ATP10D, ATP11A, ATP11B, ATP11C, ATP12A, ATP13A1, ATP13A2, ATP13A3, ATP13A4, ATP13A5, ATP1A1, ATP1A2, ATP1A3
ATP1A4, ATP1B1, ATP1B2, ATP1B3, ATP2A1, ATP2A2, ATP2A3, ATP2B1, ATP2B2, ATP2B3, ATP2B4, ATP2C1, ATP2C2, ATP4A, ATP4B, ATP5F1A, ATP5F1B, ATP5F1C, ATP5F1D, ATP5F1E, ATP5ME, ATP5MF, ATP5MGL, ATP5PB, ATP5PD, ATP5PF, ATP6V0A1, ATP6V0A2, ATP6V0A4, ATP6V0B, ATP6V0C, ATP6V0D1, ATP6V0D2, ATP6V0E1, ATP6V0E2, ATP6V1A, ATP6V1B1, ATP6V1B2, ATP6V1C1, ATP6V1C2, ATP6V1D, ATP6V1E1, ATP6V1E2, ATP6V1F, ATP6V1G1, ATP6V1G2, ATP6V1G3, ATP6V1H, ATP7A, ATP7B
ATP8A1, ATP8A2, ATP8B1, ATP8B2, ATP8B3, ATP8B4, ATP9A, ATP9B, ATR, AURKA, AURKB, AURKC, AVPR1A, AVPR1B, AVPR2, AXL, AZIN2, BACE1, BACE2, BAP1, BAZ1A, BAZ1B, BAZ2A, BAZ2B, BCAT2, BCHE, BCKDK, BCL2, BCL2L1, BCL2L2, BCL6, BCR, BDKRB1, BDKRB2, BIRC2, BIRC3, BIRC5, BIRC6, BIRC7, BIRC8, BLK, BMP1, BMP2K, BMPR1A, BMPR1B, BMPR2, BMX, BPTF, BRAF, BRD1
BRD2, BRD3, BRD4, BRD7, BRD8, BRD9, BRDT, BRPF1, BRPF3, BRS3, BRSK1, BRSK2, BRWD1, BRWD3, BSG, BTK, BTN3A1, BTNL3, BTNL8, BUB1, BUB1B, C1R, C1S, C3AR1, C5AR1, C5AR2, CA1, CA12, CA13, CA14, CA2, CA4, CA5A, CA7, CA9, CACNA1A, CACNA1B, CACNA1C, CACNA1D, CACNA1E, CACNA1F, CACNA1G, CACNA1H, CACNA1I, CACNA1S, CALCR, CALCRL, CAMK1, CAMK1D, CAMK1G
CAMK2A, CAMK2B, CAMK2D, CAMK2G, CAMK4, CAMKK1, CAMKK2, CAMKV, CAPN1, CAPN2, CARM1, CASK, CASP1, CASP10, CASP14, CASP2, CASP3, CASP4, CASP5, CASP6, CASP7, CASP8, CASP9, CASR, CAT, CATSPER1, CATSPER2, CATSPER3, CATSPER4, CBR1, CBS, CCKAR, CCKBR, CCR1, CCR10, CCR2, CCR3, CCR4, CCR5, CCR6, CCR7, CCR8, CCR9, CCRL2, CD14, CD19, CD1D, CD2, CD209, CD22
CD247, CD27, CD276, CD28, CD300A, CD33, CD36, CD37, CD38, CD3E, CD4, CD40, CD47, CD52, CD6, CD74, CD79B, CD80, CD86, CDA, CDC42BPA, CDC42BPB, CDC42BPG, CDC7, CDK1, CDK10, CDK11A, CDK11B, CDK12, CDK13, CDK14, CDK15, CDK16, CDK17, CDK18, CDK19, CDK2, CDK20, CDK3, CDK4, CDK5, CDK6, CDK7, CDK8, CDK9, CDKL1, CDKL2, CDKL3, CDKL4, CDKL5
CEACAM5, CECR2, CEL, CELA1, CELSR1, CELSR2, CELSR3, CERK, CERS1, CERS2, CERS3, CERS4, CERS5, CERS6, CES1, CFB, CFD, CFTR, CGAS, CHAT, CHEK1, CHEK2, CHI3L1, CHIA, CHRM1, CHRM2, CHRM3, CHRM4, CHRM5, CHRNA1, CHRNA10, CHRNA2, CHRNA3, CHRNA4, CHRNA5, CHRNA6, CHRNA7, CHRNA9, CHRNB1, CHRNB2, CHRNB3, CHRNB4, CHRND, CHRNE, CHRNG, CHUK, CIITA, CILK1, CIT, CLCN1
CLCN2, CLCN3, CLCN4, CLCN5, CLCN6, CLCN7, CLCNKA, CLCNKB, CLDN18, CLEC12A, CLEC4A, CLEC4C, CLEC4E, CLEC6A, CLEC7A, CLK1, CLK2, CLK3, CLK4, CLOCK, CMA1, CMKLR1, CMKLR2, CNDP1, CNDP2, CNGA1, CNGA2, CNGA3, CNGA4, CNGB1, CNGB3, CNR1, CNR2, CNTFR, COMT, COQ8A, COQ8B, CPA1, CPA2, CPA3, CPA4, CPA5, CPA6, CPB1, CPB2, CPD, CPE, CPM, CPN1, CPN2
CPO, CPQ, CPVL, CPXM1, CPXM2, CPZ, CRABP1, CRABP2, CRBN, CREBBP, CRHR1, CRHR2, CRLF2, CRY1, CSF1R, CSF2RA, CSF2RB, CSF3R, CSK, CSNK1A1, CSNK1A1L, CSNK1D, CSNK1E, CSNK1G1, CSNK1G2, CSNK1G3, CSNK2A1, CSNK2A2, CSNK2B, CTH, CTLA4, CTNS, CTRC, CTRL, CTSA, CTSB, CTSC, CTSD, CTSE, CTSF, CTSG, CTSH, CTSK, CTSL, CTSS, CTSV, CTSZ, CX3CR1, CXCR1, CXCR2
CXCR3, CXCR4, CXCR5, CXCR6, CYBB, CYP11A1, CYP11B1, CYP11B2, CYP17A1, CYP19A1, CYP1A1, CYP1A2, CYP1B1, CYP20A1, CYP21A2, CYP24A1, CYP26A1, CYP26B1, CYP26C1, CYP27A1, CYP27B1, CYP27C1, CYP2A13, CYP2A6, CYP2A7, CYP2B6, CYP2C18, CYP2C19, CYP2C8, CYP2C9, CYP2D6, CYP2E1, CYP2F1, CYP2J2, CYP2R1, CYP2S1, CYP2U1, CYP2W1, CYP39A1, CYP3A4, CYP3A43, CYP3A5, CYP3A7, CYP46A1, CYP4A11, CYP4A22, CYP4B1, CYP4F11, CYP4F12, CYP4F2
CYP4F22, CYP4F3, CYP4F8, CYP4V2, CYP4X1, CYP4Z1, CYP51A1, CYP7A1, CYP7B1, CYP8B1, CYSLTR1, CYSLTR2, DAGLA, DAGLB, DAPK1, DAPK2, DAPK3, DBH, DCLK1, DCLK2, DCLK3, DDAH1, DDAH2, DDC, DDR1, DDR2, DEGS1, DEGS2, DGAT1, DHFR, DHODH, DHX58, DIO1, DIO2, DIO3, DMPK, DNMT1, DNMT3A, DNPEP, DOT1L, DPEP1, DPEP2, DPP3, DPP4, DPP7, DPP8, DPP9, DPYD, DRD1, DRD2
DRD3, DRD4, DRD5, DSTYK, DUOX1, DUOX2, DYRK1A, DYRK1B, DYRK2, DYRK3, DYRK4, ECE1, ECE2, EDA2R, EDAR, EDNRA, EDNRB, EED, EEF2, EEF2K, EGFR, EGLN1, EGLN2, EGLN3, EHMT1, EHMT2, EIF2AK1, EIF2AK2, EIF2AK3, EIF2AK4, ELANE, ELP3, ENG, ENPEP, ENPP2, ENTPD1, ENTPD2, EP300, EPAS1, EPB41, EPHA1, EPHA10, EPHA2, EPHA3, EPHA4, EPHA5, EPHA6, EPHA7, EPHA8, EPHB1
EPHB2, EPHB3, EPHB4, EPHB6, EPHX2, EPOR, ERAP1, ERAP2, ERBB2, ERBB3, ERBB4, ERN1, ERN2, ESR1, ESR2, ESRRA, ESRRB, ESRRG, EZH1, EZH2, F10, F11, F12, F2, F2R, F2RL1, F2RL2, F2RL3, F5, F7, F8, F9, FAAH, FAAH2, FABP1, FABP12, FABP2, FABP3, FABP4, FABP5, FABP6, FABP7, FABP9, FAP, FAS, FASN, FBXO10, FBXO11, FCAR, FCER1A
FCER1G, FCER2, FCGR3A, FCGRT, FCMR, FDFT1, FDPS, FER, FES, FFAR1, FFAR2, FFAR3, FFAR4, FGFR1, FGFR2, FGFR3, FGFR4, FGR, FKBP1A, FLT1, FLT3, FLT4, FLVCR1, FLVCR2, FNTA, FNTB, FOLH1, FOLH1B, FOXN1, FPR1, FPR2, FPR3, FRK, FSHR, FURIN, FXYD1, FXYD2, FXYD3, FYN, FZD1, FZD10, FZD2, FZD3, FZD4, FZD5, FZD6, FZD7, FZD8, FZD9, GAA
GABBR1, GABBR2, GABRA1, GABRA2, GABRA3, GABRA4, GABRA5, GABRA6, GABRB1, GABRB2, GABRB3, GABRD, GABRE, GABRG1, GABRG2, GABRG3, GABRP, GABRQ, GABRR1, GABRR2, GABRR3, GAD1, GAD2, GAK, GALNS, GALR1, GALR2, GALR3, GART, GATM, GBA1, GCGR, GCK, GCSH, GFRA1, GFRA2, GFRA3, GFRA4, GFRAL, GGCT, GGCX, GGH, GGPS1, GHR, GHRHR, GHSR, GIPR, GJA1, GJA10, GJA3
GJA4, GJA5, GJA8, GJA9, GJB1, GJB2, GJB3, GJB4, GJB5, GJB6, GJB7, GJC1, GJC2, GJC3, GJD2, GJD3, GJD4, GJE1, GLP1R, GLP2R, GLRA1, GLRA2, GLRA3, GLRB, GLS, GNAQ, GNRHR, GNRHR2, GPBAR1, GPC3, GPER1, GPR101, GPR107, GPR119, GPR12, GPR132, GPR135, GPR137, GPR139, GPR141, GPR142, GPR143, GPR146, GPR148, GPR149, GPR15, GPR150, GPR151, GPR152, GPR153
GPR156, GPR157, GPR158, GPR160, GPR161, GPR162, GPR17, GPR171, GPR173, GPR174, GPR176, GPR179, GPR18, GPR182, GPR183, GPR19, GPR20, GPR21, GPR22, GPR25, GPR26, GPR27, GPR3, GPR31, GPR32, GPR33, GPR34, GPR35, GPR37, GPR37L1, GPR39, GPR4, GPR42, GPR45, GPR50, GPR52, GPR55, GPR6, GPR61, GPR62, GPR63, GPR65, GPR68, GPR75, GPR78, GPR82, GPR83, GPR84, GPR85, GPR87
GPR88, GPRC5A, GPRC5B, GPRC5C, GPRC5D, GPRC6A, GRIA1, GRIA2, GRIA3, GRIA4, GRID1, GRID2, GRIK1, GRIK2, GRIK3, GRIK4, GRIK5, GRIN1, GRIN2A, GRIN2B, GRIN2C, GRIN2D, GRIN3A, GRIN3B, GRK1, GRK2, GRK3, GRK4, GRK5, GRK6, GRK7, GRM1, GRM2, GRM3, GRM4, GRM5, GRM6, GRM7, GRM8, GRPR, GSK3A, GSK3B, GSR, GSTO1, GTF3C4, GUCY1A1, GUCY1A2, GUCY1B1, GUCY1B2, GUCY2C
GUCY2D, GUCY2F, GZMA, GZMB, GZMK, HASPIN, HAT1, HAVCR2, HCAR1, HCAR2, HCAR3, HCK, HCN1, HCN2, HCN3, HCN4, HCRTR1, HCRTR2, HDAC1, HDAC10, HDAC11, HDAC2, HDAC3, HDAC4, HDAC5, HDAC6, HDAC7, HDAC8, HDAC9, HDC, HIPK1, HIPK2, HIPK3, HIPK4, HMGCR, HMGCS1, HMGCS2, HMOX1, HMOX2, HNF4A, HNF4G, HPD, HPGD, HPGDS, HPSE, HRAS, HRH1, HRH2, HRH3, HRH4
HSD11B1, HSD11B2, HSD17B2, HSD3B2, HSP90AA1, HSP90AB1, HSP90B1, HSPA1A, HSPA1B, HSPA1L, HSPA2, HSPA6, HSPA8, HTR1A, HTR1B, HTR1D, HTR1E, HTR1F, HTR2A, HTR2B, HTR2C, HTR3A, HTR3B, HTR3C, HTR3D, HTR3E, HTR4, HTR5A, HTR6, HTR7, HUNK, HVCN1, ICOS, IDE, IDH1, IDH2, IDI1, IDI2, IDO1, IDO2, IFI16, IFIH1, IFNAR1, IFNAR2, IFNGR1, IFNGR2, IFNLR1, IGF1R, IGHE, IKBKB
IKBKE, IL10RA, IL10RB, IL11RA, IL12RB1, IL12RB2, IL13RA1, IL13RA2, IL15RA, IL17RA, IL17RB, IL17RC, IL17RD, IL17RE, IL18R1, IL1R1, IL1R2, IL1RL1, IL1RL2, IL20RA, IL20RB, IL21R, IL22RA1, IL22RA2, IL23R, IL27RA, IL2RA, IL2RB, IL2RG, IL31RA, IL3RA, IL4R, IL5RA, IL6R, IL6ST, IL7R, IL9R, ILDR2, ILK, IMPA1, IMPA2, IMPDH1, IMPDH2, INPP1, INPP4A, INPP4B, INPP5A, INPP5B, INPP5D, INPP5E
INPP5J, INPP5K, INPPL1, INSR, INSRR, IRAK1, IRAK2, IRAK3, IRAK4, ITGA1, ITGA10, ITGA11, ITGA2, ITGA2B, ITGA3, ITGA4, ITGA5, ITGA6, ITGA7, ITGA8, ITGA9, ITGAD, ITGAE, ITGAL, ITGAM, ITGAV, ITGAX, ITGB1, ITGB2, ITGB3, ITGB4, ITGB5, ITGB6, ITGB7, ITGB8, ITK, ITPKA, ITPKB, ITPKC, ITPR1, ITPR2, ITPR3, IYD, JAK1, JAK2, JAK3, JMJD1C, JMJD6, KALRN, KAT2A
KAT2B, KAT5, KAT6A, KAT6B, KAT7, KAT8, KATNA1, KCNA1, KCNA10, KCNA2, KCNA3, KCNA4, KCNA5, KCNA6, KCNA7, KCNB1, KCNB2, KCNC1, KCNC2, KCNC3, KCNC4, KCND1, KCND2, KCND3, KCNF1, KCNG1, KCNG2, KCNG3, KCNG4, KCNH1, KCNH2, KCNH3, KCNH4, KCNH5, KCNH6, KCNH7, KCNH8, KCNJ1, KCNJ10, KCNJ11, KCNJ12, KCNJ13, KCNJ14, KCNJ15, KCNJ16, KCNJ2, KCNJ3, KCNJ4, KCNJ5, KCNJ6
KCNJ8, KCNJ9, KCNK1, KCNK10, KCNK12, KCNK13, KCNK15, KCNK16, KCNK17, KCNK18, KCNK2, KCNK3, KCNK4, KCNK5, KCNK6, KCNK7, KCNK9, KCNMA1, KCNN1, KCNN2, KCNN3, KCNN4, KCNQ1, KCNQ2, KCNQ3, KCNQ4, KCNQ5, KCNS1, KCNS2, KCNS3, KCNT1, KCNT2, KCNU1, KCNV1, KCNV2, KDM1A, KDM1B, KDM2A, KDM2B, KDM3A, KDM3B, KDM4A, KDM4B, KDM4C, KDM4D, KDM4E, KDM5A, KDM5B, KDM5C, KDM5D
KDM6A, KDM6B, KDM7A, KDM8, KDR, KDSR, KEAP1, KIF11, KIR3DL2, KISS1R, KIT, KL, KLK1, KLK14, KLK2, KLK3, KLK4, KLK5, KLK6, KLK7, KLK8, KLKB1, KLRC1, KMO, KMT2A, KMT2B, KMT2C, KMT2D, KMT2E, KMT5A, KMT5B, KMT5C, KRAS, KSR1, KSR2, KYAT1, L3MBTL3, LAG3, LAIR1, LANCL2, LAP3, LATS1, LATS2, LCK, LEPR, LETM1, LETM2, LETMD1, LGMN, LGR4
LGR5, LGR6, LHCGR, LIFR, LILRA4, LILRB1, LIMK1, LIMK2, LINGO1, LIPE, LIPF, LIPG, LMTK2, LMTK3, LNPEP, LOX, LOXL2, LPAR1, LPAR2, LPAR3, LPAR4, LPAR5, LPAR6, LPIN1, LPIN2, LPIN3, LRRC32, LRRK1, LRRK2, LSS, LTA4H, LTB4R, LTB4R2, LTBR, LTC4S, LTK, LVRN, LY96, LYN, MAGT1, MAK, MALT1, MAOA, MAOB, MAP2K1, MAP2K2, MAP2K3, MAP2K4, MAP2K5, MAP2K6
MAP2K7, MAP3K1, MAP3K10, MAP3K11, MAP3K12, MAP3K13, MAP3K14, MAP3K15, MAP3K19, MAP3K2, MAP3K20, MAP3K3, MAP3K4, MAP3K5, MAP3K6, MAP3K7, MAP3K8, MAP3K9, MAP4K1, MAP4K2, MAP4K3, MAP4K4, MAP4K5, MAPK1, MAPK10, MAPK11, MAPK12, MAPK13, MAPK14, MAPK15, MAPK3, MAPK4, MAPK6, MAPK7, MAPK8, MAPK9, MAPKAPK2, MAPKAPK3, MAPKAPK5, MARK1, MARK2, MARK3, MARK4, MAS1, MAS1L, MAST1, MAST2, MAST3, MAST4, MASTL
MATK, MBTPS1, MC1R, MC2R, MC3R, MC4R, MC5R, MCAM, MCHR1, MCHR2, MCL1, MCOLN1, MCOLN2, MCOLN3, MDM2, MELK, MERTK, MET, METAP1, METAP1D, METAP2, MFN1, MFN2, MFSD2A, MFSD2B, MFSD4A, MFSD4B, MFSD5, MGAM, MGLL, MINK1, MIP, MKNK1, MKNK2, MLKL, MLNR, MLYCD, MME, MMP1, MMP10, MMP11, MMP12, MMP13, MMP14, MMP15, MMP16, MMP17, MMP19, MMP2, MMP20
MMP21, MMP23B, MMP24, MMP25, MMP26, MMP27, MMP28, MMP3, MMP7, MMP8, MMP9, MNDA, MOGAT2, MOK, MOS, MPC1, MPC1L, MPC2, MPDU1, MPL, MPO, MPST, MRGPRD, MRGPRE, MRGPRF, MRGPRG, MRGPRX1, MRGPRX2, MRGPRX3, MRGPRX4, MS4A1, MS4A2, MST1R, MT-ATP6, MT-ATP8, MTCH1, MTCH2, MTNR1A, MTNR1B, MTOR, MTR, MUSK, MVD, MVK, MYBPC3, MYLK, MYLK2, MYLK3, MYLK4, MYO3A
MYO3B, NAAA, NAALAD2, NAALADL1, NAIP, NALCN, NAPEPLD, NAT8L, NCAM1, NCOA1, NCOA2, NCOA3, NCR3, NECTIN4, NEK1, NEK10, NEK11, NEK2, NEK3, NEK4, NEK5, NEK6, NEK7, NEK8, NEK9, NFE2L2, NFKBIZ, NGFR, NIM1K, NIPA1, NIPA2, NIPAL1, NIPAL2, NIPAL3, NIPAL4, NLK, NLRC3, NLRC4, NLRC5, NLRP1, NLRP10, NLRP11, NLRP12, NLRP13, NLRP14, NLRP2, NLRP3, NLRP4, NLRP5, NLRP6
NLRP7, NLRP8, NLRP9, NLRX1, NMBR, NMUR1, NMUR2, NOD1, NOD2, NOS1, NOS2, NOS3, NOTCH1, NOTCH2, NOTCH3, NOTCH4, NOX1, NOX3, NOX4, NOX5, NPBWR1, NPBWR2, NPC1, NPC1L1, NPEPL1, NPEPPS, NPFFR1, NPFFR2, NPR1, NPR2, NPR3, NPSR1, NPTN, NPY1R, NPY2R, NPY4R, NPY5R, NPY6R, NR0B1, NR0B2, NR1D1, NR1D2, NR1H2, NR1H3, NR1H4, NR1I2, NR1I3, NR2C1, NR2C2, NR2E1
NR2E3, NR2F1, NR2F2, NR2F6, NR3C1, NR3C2, NR4A1, NR4A2, NR4A3, NR5A1, NR5A2, NR6A1, NRAS, NRBP1, NRBP2, NRK, NRP1, NSD1, NSMAF, NT5C, NT5C1A, NT5C1B, NT5C2, NT5C3A, NT5E, NT5M, NTRK1, NTRK2, NTRK3, NTSR1, NTSR2, NUAK1, NUAK2, NUCB1, NUDT7, OBSCN, OCRL, ODC1, OGA, OGG1, OPN1LW, OPN1MW, OPN1SW, OPN3, OPN4, OPN5, OPRD1, OPRK1, OPRL1, OPRM1
ORAI1, ORAI2, ORAI3, OSMR, OTULIN, OXER1, OXGR1, OXSR1, OXTR, P2RX1, P2RX2, P2RX3, P2RX4, P2RX5, P2RX6, P2RX7, P2RY1, P2RY10, P2RY11, P2RY12, P2RY13, P2RY14, P2RY2, P2RY4, P2RY6, P2RY8, PADI1, PADI3, PADI4, PAFAH2, PAH, PAK1, PAK2, PAK3, PAK4, PAK5, PAK6, PANX1, PANX2, PANX3, PARP1, PARP2, PARP3, PASK, PBK, PBRM1, PC, PCCA, PCCB, PCSK1
PCSK2, PCSK4, PCSK5, PCSK6, PCSK7, PCSK9, PDCD1, PDE10A, PDE11A, PDE1A, PDE1B, PDE1C, PDE2A, PDE3A, PDE3B, PDE4A, PDE4B, PDE4C, PDE4D, PDE5A, PDE6A, PDE6B, PDE6C, PDE6D, PDE6G, PDE6H, PDE7A, PDE7B, PDE8A, PDE8B, PDE9A, PDGFRA, PDGFRB, PDIK1L, PDK1, PDK2, PDK3, PDK4, PDPK1, PDZD11, PEPD, PFKFB3, PGA5, PGC, PGR, PHF2, PHF8, PHIP, PHKG1, PHKG2
PI4K2A, PI4K2B, PI4KA, PI4KB, PIEZO1, PIEZO2, PIK3C2A, PIK3C2B, PIK3C2G, PIK3C3, PIK3CA, PIK3CB, PIK3CD, PIK3CG, PIK3R1, PIK3R2, PIK3R3, PIK3R4, PIK3R5, PIK3R6, PIKFYVE, PIM1, PIM2, PIM3, PINK1, PIP4K2A, PIP4K2B, PIP4K2C, PIP5K1A, PIP5K1B, PIP5K1C, PISD, PKD2, PKD2L1, PKD2L2, PKDCC, PKLR, PKM, PKMYT1, PKN1, PKN2, PKN3, PLA2G10, PLA2G12A, PLA2G1B, PLA2G2A, PLA2G2D, PLA2G2E, PLA2G2F, PLA2G3
PLA2G4A, PLA2G4B, PLA2G4C, PLA2G4D, PLA2G4E, PLA2G4F, PLA2G5, PLA2G6, PLA2G7, PLAT, PLAU, PLCB1, PLCB2, PLCB3, PLCB4, PLCD1, PLCD3, PLCD4, PLCE1, PLCG1, PLCG2, PLCH1, PLCH2, PLCZ1, PLD1, PLD2, PLG, PLK1, PLK2, PLK3, PLK4, PLPP1, PLPP2, PLPP3, PMP2, PMVK, PNCK, PNLIP, PNMT, PNP, PON1, PON2, PON3, PORCN, PPARA, PPARD, PPARG, PPAT, PPIA, PPM1D
PPME1, PRCP, PRDM2, PREP, PREPL, PRF1, PRKAA1, PRKAA2, PRKAB1, PRKAB2, PRKACA, PRKACB, PRKACG, PRKAG1, PRKAG2, PRKAG3, PRKAR1A, PRKAR1B, PRKAR2A, PRKAR2B, PRKCA, PRKCB, PRKCD, PRKCE, PRKCG, PRKCH, PRKCI, PRKCQ, PRKCZ, PRKD1, PRKD2, PRKD3, PRKDC, PRKG1, PRKG2, PRKX, PRKY, PRLHR, PRLR, PRMT1, PRMT2, PRMT3, PRMT5, PRMT6, PRMT7, PRMT8, PRMT9, PROC, PROKR1, PROKR2
PRSS1, PRSS2, PRSS3, PRSS8, PRTN3, PSEN1, PSEN2, PSKH1, PSKH2, PSMB1, PSMB2, PSMB5, PSMB6, PSMB8, PSMB9, PSMD14, PTAFR, PTEN, PTGDR, PTGDR2, PTGDS, PTGER1, PTGER2, PTGER3, PTGER4, PTGES, PTGES2, PTGES3, PTGFR, PTGIR, PTGIS, PTGS1, PTGS2, PTH1R, PTH2R, PTK2, PTK2B, PTK6, PTK7, PTPN1, PTPN22, PTPRA, PTPRB, PTPRC, PTPRD, PTPRE, PTPRF, PTPRG, PTPRH, PTPRJ
PTPRK, PTPRM, PTPRN, PTPRN2, PTPRO, PTPRQ, PTPRR, PTPRS, PTPRT, PTPRU, PTPRZ1, PVR, PVRIG, PXK, PYHIN1, QPCT, QRFPR, RAB27A, RAF1, RAPGEF3, RAPGEF4, RARA, RARB, RARG, RASGRP1, RBBP9, RBP1, RBP2, RBP3, RBP4, RBP5, RBP7, RCE1, RELT, REN, RET, RGMA, RGS1, RGS10, RGS11, RGS12, RGS13, RGS14, RGS16, RGS17, RGS18, RGS19, RGS2, RGS20, RGS21
RGS3, RGS4, RGS5, RGS6, RGS7, RGS8, RGS9, RHAG, RHBG, RHCG, RHO, RIGI, RIOK1, RIOK2, RIOK3, RIPK1, RIPK2, RIPK3, RIPK4, RLBP1, RNPEP, RNPEPL1, ROCK1, ROCK2, ROR1, ROR2, RORA, RORB, RORC, ROS1, RPS6KA1, RPS6KA2, RPS6KA3, RPS6KA4, RPS6KA5, RPS6KA6, RPS6KB1, RPS6KB2, RPS6KC1, RPS6KL1, RRM1, RRM2, RRM2B, RSKR, RTN4, RXFP1, RXFP2, RXFP3, RXFP4, RXRA
RXRB, RXRG, RYK, RYR1, RYR2, RYR3, S100A11, S1PR1, S1PR2, S1PR3, S1PR4, S1PR5, SAMD8, SBK1, SBK2, SBK3, SCN10A, SCN11A, SCN1A, SCN2A, SCN3A, SCN4A, SCN5A, SCN8A, SCN9A, SCNN1A, SCNN1B, SCNN1D, SCNN1G, SCPEP1, SCTR, SCYL1, SCYL2, SELP, SEMA4D, SENP1, SENP6, SENP7, SENP8, SERPINC1, SETD1A, SETD1B, SETD2, SETD7, SETDB1, SETDB2, SFXN1, SFXN2, SFXN3, SFXN5
SGK1, SGK2, SGK3, SGMS1, SGMS2, SGPL1, SGPP1, SGPP2, SIGIRR, SIGLEC8, SIGMAR1, SIK1, SIK2, SIK3, SIRPA, SIRT1, SIRT2, SIRT3, SIRT4, SIRT5, SIRT6, SIRT7, SLAMF7, SLC10A1, SLC10A2, SLC10A3, SLC10A4, SLC10A5, SLC10A6, SLC10A7, SLC11A1, SLC11A2, SLC12A1, SLC12A2, SLC12A3, SLC12A4, SLC12A5, SLC12A6, SLC12A7, SLC12A8, SLC12A9, SLC13A1, SLC13A2, SLC13A3, SLC13A4, SLC13A5, SLC14A1, SLC14A2, SLC15A1, SLC15A2
SLC15A3, SLC15A4, SLC16A1, SLC16A10, SLC16A11, SLC16A12, SLC16A13, SLC16A14, SLC16A2, SLC16A3, SLC16A4, SLC16A5, SLC16A6, SLC16A7, SLC16A8, SLC16A9, SLC17A1, SLC17A2, SLC17A3, SLC17A4, SLC17A5, SLC17A6, SLC17A7, SLC17A8, SLC17A9, SLC18A1, SLC18A2, SLC18A3, SLC18B1, SLC19A1, SLC19A2, SLC19A3, SLC1A1, SLC1A2, SLC1A3, SLC1A4, SLC1A5, SLC1A6, SLC1A7, SLC20A1, SLC20A2, SLC22A1, SLC22A10, SLC22A11, SLC22A12, SLC22A13, SLC22A14, SLC22A15, SLC22A16, SLC22A17
SLC22A2, SLC22A20P, SLC22A23, SLC22A24, SLC22A25, SLC22A3, SLC22A31, SLC22A4, SLC22A5, SLC22A6, SLC22A7, SLC22A8, SLC22A9, SLC23A1, SLC23A2, SLC23A3, SLC24A1, SLC24A2, SLC24A3, SLC24A4, SLC24A5, SLC25A1, SLC25A10, SLC25A11, SLC25A12, SLC25A13, SLC25A14, SLC25A15, SLC25A16, SLC25A17, SLC25A18, SLC25A19, SLC25A2, SLC25A20, SLC25A21, SLC25A22, SLC25A23, SLC25A24, SLC25A25, SLC25A26, SLC25A27, SLC25A28, SLC25A29, SLC25A3, SLC25A30, SLC25A31, SLC25A32, SLC25A33, SLC25A34, SLC25A35
SLC25A36, SLC25A37, SLC25A38, SLC25A39, SLC25A4, SLC25A40, SLC25A41, SLC25A42, SLC25A43, SLC25A44, SLC25A45, SLC25A46, SLC25A47, SLC25A48, SLC25A5, SLC25A51, SLC25A52, SLC25A53, SLC25A6, SLC26A1, SLC26A10P, SLC26A11, SLC26A2, SLC26A3, SLC26A4, SLC26A5, SLC26A6, SLC26A7, SLC26A8, SLC26A9, SLC27A1, SLC27A2, SLC27A3, SLC27A4, SLC27A5, SLC27A6, SLC28A1, SLC28A2, SLC28A3, SLC29A1, SLC29A2, SLC29A3, SLC29A4, SLC2A1, SLC2A10, SLC2A11, SLC2A12, SLC2A13, SLC2A14, SLC2A2
SLC2A3, SLC2A4, SLC2A5, SLC2A6, SLC2A7, SLC2A8, SLC2A9, SLC30A1, SLC30A10, SLC30A2, SLC30A3, SLC30A4, SLC30A5, SLC30A6, SLC30A7, SLC30A8, SLC30A9, SLC31A1, SLC31A2, SLC32A1, SLC33A1, SLC34A1, SLC34A2, SLC34A3, SLC35A1, SLC35A2, SLC35A3, SLC35A4, SLC35A5, SLC35B1, SLC35B2, SLC35B3, SLC35B4, SLC35C1, SLC35C2, SLC35D1, SLC35D2, SLC35D3, SLC35E1, SLC35E2A, SLC35E2B, SLC35E3, SLC35E4, SLC35F1, SLC35F2, SLC35F3, SLC35F4, SLC35F5, SLC35F6, SLC35G1
SLC35G2, SLC35G3, SLC35G4, SLC35G5, SLC35G6, SLC36A1, SLC36A2, SLC36A3, SLC36A4, SLC37A1, SLC37A2, SLC37A3, SLC37A4, SLC38A1, SLC38A10, SLC38A11, SLC38A2, SLC38A3, SLC38A4, SLC38A5, SLC38A6, SLC38A7, SLC38A8, SLC38A9, SLC39A1, SLC39A10, SLC39A11, SLC39A12, SLC39A13, SLC39A14, SLC39A2, SLC39A3, SLC39A4, SLC39A5, SLC39A6, SLC39A7, SLC39A8, SLC39A9, SLC3A1, SLC3A2, SLC40A1, SLC41A1, SLC41A2, SLC41A3, SLC43A1, SLC43A2, SLC43A3, SLC44A1, SLC44A2, SLC44A3
SLC44A4, SLC44A5, SLC45A1, SLC45A2, SLC45A3, SLC45A4, SLC46A1, SLC46A2, SLC46A3, SLC47A1, SLC47A2, SLC48A1, SLC49A3, SLC49A4, SLC4A1, SLC4A10, SLC4A11, SLC4A2, SLC4A3, SLC4A4, SLC4A5, SLC4A7, SLC4A8, SLC4A9, SLC50A1, SLC51A, SLC51B, SLC52A1, SLC52A2, SLC52A3, SLC5A1, SLC5A10, SLC5A11, SLC5A12, SLC5A2, SLC5A3, SLC5A4, SLC5A5, SLC5A6, SLC5A7, SLC5A8, SLC5A9, SLC66A1, SLC66A2, SLC66A3, SLC67A1, SLC6A1, SLC6A11, SLC6A12, SLC6A13
SLC6A14, SLC6A15, SLC6A16, SLC6A17, SLC6A18, SLC6A19, SLC6A2, SLC6A20, SLC6A3, SLC6A4, SLC6A5, SLC6A6, SLC6A7, SLC6A8, SLC6A9, SLC7A1, SLC7A10, SLC7A11, SLC7A13, SLC7A14, SLC7A2, SLC7A3, SLC7A4, SLC7A5, SLC7A6, SLC7A7, SLC7A8, SLC7A9, SLC8A1, SLC8A2, SLC8A3, SLC8B1, SLC9A1, SLC9A2, SLC9A3, SLC9A4, SLC9A5, SLC9A6, SLC9A7, SLC9A8, SLC9A9, SLC9B1, SLC9B2, SLC9C1, SLC9C2, SLCO1A2, SLCO1B1, SLCO1B3, SLCO1C1, SLCO2A1
SLCO2B1, SLCO3A1, SLCO4A1, SLCO4C1, SLCO5A1, SLCO6A1, SLK, SMARCA2, SMARCA4, SMG1, SMO, SMPD1, SMPD2, SMPD3, SMPD4, SMPDL3A, SMPDL3B, SMYD2, SNRK, SOS1, SP100, SP110, SP140, SP140L, SPEG, SPHK1, SPHK2, SPNS1, SPNS2, SPNS3, SPR, SPTLC1, SPTLC2, SPTLC3, SPTSSA, SPTSSB, SQLE, SRC, SRD5A2, SRMS, SRPK1, SRPK2, SRPK3, SSTR1, SSTR2, SSTR3, SSTR4, SSTR5, ST14, STAT3
STAT6, STING1, STK10, STK11, STK16, STK17A, STK17B, STK24, STK25, STK26, STK3, STK31, STK32A, STK32B, STK32C, STK33, STK35, STK36, STK38, STK38L, STK39, STK4, STK40, STKLD1, STRADA, STRADB, STYK1, SUCNR1, SUV39H1, SUV39H2, SV2A, SYK, SYNJ1, SYNJ2, TAAR1, TAAR2, TAAR3P, TAAR5, TAAR6, TAAR8, TAAR9, TACR1, TACR2, TACR3, TACSTD2, TAF1, TAF1L, TAOK1, TAOK2, TAOK3
TAP1, TAP2, TAS1R1, TAS1R2, TAS1R3, TAS2R1, TAS2R10, TAS2R13, TAS2R14, TAS2R16, TAS2R19, TAS2R20, TAS2R3, TAS2R30, TAS2R31, TAS2R38, TAS2R39, TAS2R4, TAS2R40, TAS2R41, TAS2R42, TAS2R43, TAS2R45, TAS2R46, TAS2R5, TAS2R50, TAS2R60, TAS2R7, TAS2R8, TAS2R9, TASP1, TAT, TBCK, TBK1, TBXA2R, TBXAS1, TCIRG1, TDO2, TEC, TEK, TESK1, TESK2, TEX14, TGFBR1, TGFBR2, TGFBR3, TGM2, TH, THRA, THRB
TIE1, TIGIT, TLK1, TLK2, TLR1, TLR10, TLR2, TLR3, TLR4, TLR5, TLR6, TLR7, TLR8, TLR9, TMEM165, TMEM30A, TMEM97, TMPRSS11D, TMPRSS2, TMPRSS6, TNFRSF10A, TNFRSF10B, TNFRSF10C, TNFRSF10D, TNFRSF11A, TNFRSF11B, TNFRSF12A, TNFRSF13B, TNFRSF13C, TNFRSF14, TNFRSF17, TNFRSF18, TNFRSF19, TNFRSF1A, TNFRSF1B, TNFRSF21, TNFRSF25, TNFRSF4, TNFRSF6B, TNFRSF8, TNFRSF9, TNIK, TNK1, TNK2, TNKS, TNKS2, TNNI3K, TOP1, TOP1MT, TOP2A
TP53RK, TPBG, TPCN1, TPCN2, TPH1, TPH2, TPO, TPP2, TPRA1, TPSAB1, TPSG1, TRAP1, TRHDE, TRHR, TRIB1, TRIB2, TRIB3, TRIM21, TRIM24, TRIM28, TRIM33, TRIM38, TRIM66, TRIO, TRPA1, TRPC1, TRPC3, TRPC4, TRPC5, TRPC6, TRPC7, TRPM1, TRPM2, TRPM3, TRPM4, TRPM5, TRPM6, TRPM7, TRPM8, TRPV1, TRPV2, TRPV3, TRPV4, TRPV5, TRPV6, TRRAP, TSHR, TSPO, TSSK1B, TSSK2
TSSK3, TSSK4, TSSK6, TTBK1, TTBK2, TTK, TTN, TTR, TUBA1A, TUBA4A, TUBB, TUBB3, TUBB4B, TUBB8, TUSC3, TWF1, TWF2, TXK, TYK2, TYMS, TYR, TYRO3, UCHL1, UCHL3, UCP1, UCP2, UCP3, UGCG, UGT1A1, UHMK1, ULK1, ULK2, ULK3, ULK4, UNC119, USP1, USP14, USP2, USP5, UTS2R, VDR, VIPR1, VIPR2, VKORC1, VNN1, VRK1, VRK2, VRK3, VSIR, WDR5
WEE1, WEE2, WHR1, WNK1, WNK2, WNK3, WNK4, XCR1, XDH, XIAP, XPNPEP1, XPNPEP2, XPNPEP3, XPO1, XPR1, YES1, ZACN, ZAP70, ZMYND11, ZMYND8